Organism: Homo sapiens

Regulation collected from pathway and interaction resources:
- Signalling regulators without a cited paper, each activates [this gene product]: PIM1 [Wang]

Target: FAM110D
Identifier: Q8TAY7
Protein name: Protein FAM110D